Human inborn errors of the OAS-RNase L pathway
The OAS-RNase L pathway: insights from experiments of nature. Danyel Lee, et al. Sci Immunol. 2026 Jan 09;11(115). PMC12922763, F2

The main clinical features of the currently known human diseases caused by inborn errors of the OAS-RNase L pathway are illustrated alongside the proposed cellular and molecular mechanisms. Germline gain-of-function mutations in OAS1 lead to constitutive production of 2–5A and thus constant activation of RNase L. The continuous generation of the degradation products from RNase L perpetuate the feed-forward loop of the inflammatory RIG-I/MDA5–MAVS pathway, but also proapoptotic pathways, especially in B cells and myeloid cells where basal level expression of OAS1 and RNase L are high. In autosomal recessive deficiencies of OAS1, OAS2, and RNase L, the restriction on MAVS-mediated inflammation in myeloid cells is lost, leading to excessive inflammation. PAP – pulmonary alveolar proteinosis

Possible Homo sapiens genes, matched automatically to the figure's text: OAS1, RNASEL, MAVS
